Reaction: O2 + delta(L-2-Aminoadipyl)-L-cysteinyl-D-valine <-> 2 H2O + Isopenicillin N (SABIO-RK)

Cephalosporium acremonium: isopenicillin-N synthase (EC 1.21.3.1).
  - delta(L-2-Aminoadipyl)-L-cysteinyl-D-valine + O2 => H2O + Isopenicillin N; pH 7.2, 25 °C; Vmax 8.334e-05 katal g^-1, Km(delta(L-2-Aminoadipyl)-L-cysteinyl-D-valine) 0.00037 M, kcat/Km(delta(L-2-Aminoadipyl)-L-cysteinyl-D-valine) 8600 M^-1 s^-1, concentration(delta(L-2-Aminoadipyl)-L-cysteinyl-D-valine) 0.005 M, kcat 3.2 s^-1
  - delta(L-2-Aminoadipyl)-L-cysteinyl-D-valine + O2 => H2O + Isopenicillin N; recombinant; pH 7.2, 25 °C; concentration(delta(L-2-Aminoadipyl)-L-cysteinyl-D-valine) 0.005 M, Vmax 0.00012 katal g^-1, kcat/Km(delta(L-2-Aminoadipyl)-L-cysteinyl-D-valine) 8200 M^-1 s^-1, Km(delta(L-2-Aminoadipyl)-L-cysteinyl-D-valine) 0.00056 M, kcat 4.6 s^-1